NSC 780521
Type: synthetic organic

Targets:
1. cytochrome b-245 beta chain [CYBB] (inhibitor, inhibition; pIC50 6.0; human; PMID 28709950)
2. dual oxidase 2 [DUOX2] (inhibitor, inhibition; pIC50 6.1; human; PMID 28709950)
3. NADPH oxidase 1 [NOX1] (inhibitor, inhibition; pIC50 6.0; human; PMID 28709950)
4. NADPH oxidase 5 [NOX5] (inhibitor, inhibition; pIC50 6.6; human; PMID 28709950)